Type: complex
Organism: Homo sapiens

Curated causal relations that act on it:
1. ACTB (Actin, cytoplasmic 1) is a component of [this complex].
  Evidence (PMID 11790558; Homo sapiens, brain): Whereas chromatin-remodeling complexes are generally thought to promote gene expression, recent genetic and biochemical studies suggest that the SWI/SNF complex may also be involved in transcriptional repression . The subunit composition of the different human complexes that belong to this family is listed in Table 1. Several of the subunits, including SNF5/INI1, are common to all complexes and may constitute its core.
2. ACTL6B (Actin-like protein 6B) is a component of [this complex].
  Evidence (PMID 11790558; Homo sapiens, brain): Whereas chromatin-remodeling complexes are generally thought to promote gene expression, recent genetic and biochemical studies suggest that the SWI/SNF complex may also be involved in transcriptional repression . The subunit composition of the different human complexes that belong to this family is listed in Table 1. Several of the subunits, including SNF5/INI1, are common to all complexes and may constitute its core.
3. ARID1A (AT-rich interactive domain-containing protein 1A) is a component of [this complex].
  Evidence (PMID 11790558; Homo sapiens, brain): Whereas chromatin-remodeling complexes are generally thought to promote gene expression, recent genetic and biochemical studies suggest that the SWI/SNF complex may also be involved in transcriptional repression . The subunit composition of the different human complexes that belong to this family is listed in Table 1. Several of the subunits, including SNF5/INI1, are common to all complexes and may constitute its core.
4. SMARCA4 (SWI/SNF-related matrix-associated actin-dependent regulator of chromatin subfamily A member 4) is a component of [this complex].
  Evidence (PMID 11790558; Homo sapiens, brain): Whereas chromatin-remodeling complexes are generally thought to promote gene expression, recent genetic and biochemical studies suggest that the SWI/SNF complex may also be involved in transcriptional repression . The subunit composition of the different human complexes that belong to this family is listed in Table 1. Several of the subunits, including SNF5/INI1, are common to all complexes and may constitute its core.
5. SMARCB1 (SWI/SNF-related matrix-associated actin-dependent regulator of chromatin subfamily B member 1) is a component of [this complex].
  Evidence (PMID 11790558; Homo sapiens, brain): Whereas chromatin-remodeling complexes are generally thought to promote gene expression, recent genetic and biochemical studies suggest that the SWI/SNF complex may also be involved in transcriptional repression . The subunit composition of the different human complexes that belong to this family is listed in Table 1. Several of the subunits, including SNF5/INI1, are common to all complexes and may constitute its core.
6. SMARCC2 (SWI/SNF complex subunit SMARCC2) is a component of [this complex].
  Evidence (PMID 11790558; Homo sapiens, brain): Whereas chromatin-remodeling complexes are generally thought to promote gene expression, recent genetic and biochemical studies suggest that the SWI/SNF complex may also be involved in transcriptional repression . The subunit composition of the different human complexes that belong to this family is listed in Table 1. Several of the subunits, including SNF5/INI1, are common to all complexes and may constitute its core.
7. SMARCD2 (SWI/SNF-related matrix-associated actin-dependent regulator of chromatin subfamily D member 2) is a component of [this complex].
  Evidence (PMID 11790558; Homo sapiens, brain): Whereas chromatin-remodeling complexes are generally thought to promote gene expression, recent genetic and biochemical studies suggest that the SWI/SNF complex may also be involved in transcriptional repression . The subunit composition of the different human complexes that belong to this family is listed in Table 1. Several of the subunits, including SNF5/INI1, are common to all complexes and may constitute its core.
8. SMARCE1 (SWI/SNF-related matrix-associated actin-dependent regulator of chromatin subfamily E member 1) is a component of [this complex].
  Evidence (PMID 11790558; Homo sapiens, brain): Whereas chromatin-remodeling complexes are generally thought to promote gene expression, recent genetic and biochemical studies suggest that the SWI/SNF complex may also be involved in transcriptional repression . The subunit composition of the different human complexes that belong to this family is listed in Table 1. Several of the subunits, including SNF5/INI1, are common to all complexes and may constitute its core.

Regulated entity: Brain-specific SWI/SNF SMARCA4 variant
Identifier: SIGNOR-C486
Members: ARID1A, ACTL6B, SMARCA4, ACTB, SMARCB1, SMARCC2, SMARCD2, SMARCE1